LINC00398 (Homo sapiens): relations recorded in Comparative Toxicogenomics Database

LINC00398 is affected by S-(1,2-dichlorovinyl)-L-cysteine [PMID 35811015]; lipopolysaccharide [PMID 35811015].